PINK1: pathway-derived functional interactions
Reactome functional interaction network. Organism: Homo sapiens.

- PINK1 acts on [catalysis] MFN2, PRKN.
- PINK1 acts on and is acted on by [catalysis] TOMM20.
- PINK1 is acted on by [catalysis] TOMM22, TOMM40, TOMM5, TOMM6, TOMM7, TOMM70.
- PINK1 is acted on by [expression control] CTCF, HNF4A.